Plasmodium falciparum purine nucleoside phosphorylase
Class: protein
Family: Nucleoside synthesis and metabolism (Plasmodium spp.)

Ligands:
Approved drug: mefloquine (inhibitor; pKi 5.2; plasmodium falciparum; PMID 30602534)
Approved drug: quinine (inhibitor; pKi 6.9; plasmodium falciparum; PMID 30602534)
forodesine (inhibitor; pKi 9.2; plasmodium falciparum; PMID 11707439)
forodesine (pIC50 7.5; plasmodium falciparum; Tran35S incorporation; PMID 11706018)